One subsystem of Published model iRS1563, a genome-scale metabolic model of Zea mays: 11 reactions and 29 genes.
The model file names no subsystems; reactions are grouped by the subsystem or pathway that their identifiers have in BiGG, VMH, KEGG or MetaCyc, so a group may be only a fragment of its pathway.

1. Maleate cis-trans-isomerase
   Maleic acid → Fumarate  (cytoplasm)
   Genes: GRMZM2G454425

2. Acetoacetate hydro-lyase (3-butynoate-forming)
   Acetoacetate ⇌ H2O + 3-Butynoate  (cytoplasm)
   Genes: LOC100283993 [GRMZM2G020295]

3. 4-Hydroxybutanoate:NAD+ oxidoreductase
   NAD+ + 4-Hydroxybutanoic acid ⇌ NADH + H+ + Succinate semialdehyde  (cytoplasm)
   Genes: (LOC100193894 [GRMZM2G397055] and LOC542363 [GRMZM2G442658]) or LOC100193894 [GRMZM2G397055] or LOC100383565 [GRMZM2G152975] or LOC100193894 [GRMZM2G397055] or (GRMZM2G379044 and LOC100272357 [GRMZM2G152981])

4. (R,R)-Butane-2,3-diol:NAD+ oxidoreductase
   NADH + H+ + (R)-Acetoin → NAD+ + (R,R)-Butane-2,3-diol  (cytoplasm)
   Genes: LOC100282482 [GRMZM2G080380]

5. R04254
   (R)-3-Hydroxybutanoyl-CoA → CoA + Poly-beta-hydroxybutyrate  (cytoplasm)
   Genes: GRMZM2G304362 and LOC100192012 [GRMZM2G323679] and LOC100192012 [GRMZM2G323679]

6. R04254
   (R)-3-Hydroxybutanoyl-CoA → CoA + Poly-beta-hydroxybutyrate  (mitochondrion)
   Genes: GRMZM2G304362 and LOC100192012 [GRMZM2G323679] and LOC100192012 [GRMZM2G323679]

7. R04254
   (R)-3-Hydroxybutanoyl-CoA → CoA + Poly-beta-hydroxybutyrate  (plastid)
   Genes: GRMZM2G304362 and LOC100192012 [GRMZM2G323679] and LOC100192012 [GRMZM2G323679]

8. R04254
   (R)-3-Hydroxybutanoyl-CoA → CoA + Poly-beta-hydroxybutyrate  (peroxisome)
   Genes: LOC100191523 [GRMZM2G113873]

9. 3-Butyn-1-al:NAD+ oxidoreductase
   H2O + NAD+ + 3-Butyn-1-al → NADH + 2 H+ + 3-Butynoate  (cytoplasm)
   Genes: LOC100286050 [GRMZM2G089365] and LOC100273196 [GRMZM2G046284] and LOC542261 [GRMZM2G057823] and LOC542261 [GRMZM2G057823] and LOC100272913 [GRMZM2G066024] and LOC100272913 [GRMZM2G066024] and LOC100273196 [GRMZM2G046284] and LOC100272913 [GRMZM2G066024]

10. 4-hydroxybutyryl-CoA dehydratase
   4-Hydroxybutyryl-CoA ⇌ H2O + Vinylacetyl-CoA  (cytoplasm)
   Genes: LOC100280338 [GRMZM2G430680] or LOC103651634 [GRMZM2G021422] or LOC103627780 [GRMZM2G404762] or LOC103627780 [GRMZM2G404762] or LOC100282615 [GRMZM2G051262] or GRMZM2G068378 or LOC100282635 [GRMZM2G068710] or LOC103627780 [GRMZM2G404762] or LOC100280338 [GRMZM2G430680] or LOC103627780 [GRMZM2G404762] or LOC103627780 [GRMZM2G404762] or LOC103627568 [GRMZM2G075265] or LOC100382408 [GRMZM2G130046] or LOC100382408 [GRMZM2G130046] or LOC100192061 [GRMZM2G100652] or LOC100384825 [GRMZM2G056036] or LOC100192477 [GRMZM2G000937] or LOC100193858 [GRMZM2G048762] or LOC100278369 [GRMZM2G023884]

11. 4-hydroxybutyryl-CoA dehydratase
   4-Hydroxybutyryl-CoA ⇌ H2O + Vinylacetyl-CoA  (plastid)
   Genes: LOC100276821 [GRMZM2G155329] or LOC100276821 [GRMZM2G155329]

Genes: GRMZM2G454425, LOC100283993, LOC100193894, LOC542363, LOC100383565, GRMZM2G379044, LOC100272357, LOC100282482, GRMZM2G304362, LOC100192012, LOC100191523, LOC100286050, LOC100273196, LOC542261, LOC100272913, LOC100280338, LOC103651634, LOC103627780, LOC100282615, GRMZM2G068378, LOC100282635, LOC103627568, LOC100382408, LOC100192061, LOC100384825, LOC100192477, LOC100193858, LOC100278369, LOC100276821

Subsystem: Butanoate metabolism